Organism: Homo sapiens
General function: Involved in heme binding
Domains: Cyt-b5 (PF00173)

## Associated metabolites
Heme

## Gene Ontology
Function: cation binding; heme binding; iron ion binding; transition metal ion binding; binding; metal ion binding; ion binding

## References
PMID 14702039, PMID 15489334

Protein: Cytochrome b5 domain-containing protein 1 (gene CYB5D1, UniProt Q6P9G0, HMDBP08631, locus 17p13.1)